Organism: Homo sapiens

Regulation collected from pathway and interaction resources:
- MYC (Myc proto-oncogene protein) regulates transcription of [this gene product] [HTRIdb; PMID 18414489]
- Binding partners, no direction known: ATXN1 [HPRD, IntAct, SPIKE; PMID 16713569, 32814053]; ZBTB8A [HuRI, IntAct, SPIKE; PMID 16189514, 25416956, 32296183, 16713569]

Intercellular roles and location: intracellular

Target: ZNF276
Identifier: Q8N554
Protein name: Zinc finger protein 276